PCCB (Homo sapiens): relations recorded in PANTHER
The pairs below are inferred automatically from reactions and complexes. Any citations are for those, not for the pair itself.

PCCB catalyses a step that precedes the step catalysed by MCEE [PMID 3460076, 6765947, 8188292, 8434582, 11481338, 13752080 and 2 more].